1-deoxy-D-xylulose 5-phosphate biosynthesis in Trichodesmium erythraeum (strain IMS101)

Class: Metabolic intermediate biosynthesis

Sub-pathway: 1-deoxy-D-xylulose 5-phosphate from D-glyceraldehyde 3-phosphate and pyruvate
Step 1 of 1: 1-deoxy-D-xylulose-5-phosphate synthase, gene dxs (Tery_3042), UniProt Q10ZY2, EC 2.2.1.7
  D-glyceraldehyde 3-phosphate + pyruvate + H(+) = 1-deoxy-D-xylulose 5-phosphate + CO2 [RHEA:12605]
  Cofactors: Mg(2+), thiamine diphosphate
  Evidence for the pathway: by sequence model
